diisononyl phthalate
Balaenoptera physalus, Comparative Toxicogenomics Database, MeSH C012125

Diisononyl phthalate results in decreased activity of protein:
- NR3C1 (PMID 33677245)

Diisononyl phthalate results in increased activity of protein:
- THRB (PMID 33677245)
